One subsystem of Swainston2016 - Reconstruction of human metabolic network (Recon 2.2) (BioModels MODEL1603150001), a genome-scale metabolic model of Homo sapiens: 106 reactions and 29 genes (part 2 of 3).

(continued) or (ATP6V1D and ATP6V1F and ATP6V1E2 and ATP6V1C2 and ATP6V1G3 and ATP6V0D2 and ATP6V1H and ATP6V0A2 and ATP6V1A and ATP6V1B2 and ATP6V0C and ATP6V0B and ATP6V0E1) or (ATP6V1D and ATP6V1F and ATP6V1E2 and ATP6V1C2 and ATP6V1G3 and ATP6V0D2 and ATP6V1H and ATP6V1A and ATP6V1B1 and ATP6V0C and ATP6V0B and ATP6V0E1 and ATP6V0A1) or (ATP6V1D and ATP6V1F and ATP6V1E2 and ATP6V1C2 and ATP6V1G3 and ATP6V0D2 and ATP6V1H and ATP6V1A and ATP6V1B1 and ATP6V0C and ATP6V0B and ATP6V0E1 and ATP6V0A4) or (ATP6V1D and ATP6V1F and ATP6V1E2 and ATP6V1C2 and ATP6V1G3 and ATP6V0D2 and ATP6V1H and ATP6V1A and ATP6V1B2 and ATP6V0C and ATP6V0B and ATP6V0E1 and ATP6V0A1) or (ATP6V1D and ATP6V1F and ATP6V1E2 and ATP6V1C2 and ATP6V1G3 and ATP6V0D2 and ATP6V1H and ATP6V1A and ATP6V1B2 and ATP6V0C and ATP6V0B and ATP6V0E1 and ATP6V0A4) or (ATP6V1D and ATP6V1F and ATP6V1E2 and ATP6V1C2 and ATP6V0D2 and ATP6V1H and ATP6V0A2 and ATP6V1A and ATP6V1B1 and ATP6V0C and ATP6V0B and ATP6V1G2 and ATP6V0E1) or (ATP6V1D and ATP6V1F and ATP6V1E2 and ATP6V1C2 and ATP6V0D2 and ATP6V1H and ATP6V0A2 and ATP6V1A and ATP6V1B1 and ATP6V0C and ATP6V0B and ATP6V0E1 and ATP6V1G1) or (ATP6V1D and ATP6V1F and ATP6V1E2 and ATP6V1C2 and ATP6V0D2 and ATP6V1H and ATP6V0A2 and ATP6V1A and ATP6V1B2 and ATP6V0C and ATP6V0B and ATP6V1G2 and ATP6V0E1) or (ATP6V1D and ATP6V1F and ATP6V1E2 and ATP6V1C2 and ATP6V0D2 and ATP6V1H and ATP6V0A2 and ATP6V1A and ATP6V1B2 and ATP6V0C and ATP6V0B and ATP6V0E1 and ATP6V1G1) or (ATP6V1D and ATP6V1F and ATP6V1E2 and ATP6V1C2 and ATP6V0D2 and ATP6V1H and ATP6V1A and ATP6V1B1 and ATP6V0C and ATP6V0B and ATP6V1G2 and ATP6V0E1 and ATP6V0A1) or (ATP6V1D and ATP6V1F and ATP6V1E2 and ATP6V1C2 and ATP6V0D2 and ATP6V1H and ATP6V1A and ATP6V1B1 and ATP6V0C and ATP6V0B and ATP6V1G2 and ATP6V0E1 and ATP6V0A4) or (ATP6V1D and ATP6V1F and ATP6V1E2 and ATP6V1C2 and ATP6V0D2 and ATP6V1H and ATP6V1A and ATP6V1B1 and ATP6V0C and ATP6V0B and ATP6V0E1 and ATP6V1G1 and ATP6V0A1) or (ATP6V1D and ATP6V1F and ATP6V1E2 and ATP6V1C2 and ATP6V0D2 and ATP6V1H and ATP6V1A and ATP6V1B1 and ATP6V0C and ATP6V0B and ATP6V0E1 and ATP6V1G1 and ATP6V0A4) or (ATP6V1D and ATP6V1F and ATP6V1E2 and ATP6V1C2 and ATP6V0D2 and ATP6V1H and ATP6V1A and ATP6V1B2 and ATP6V0C and ATP6V0B and ATP6V1G2 and ATP6V0E1 and ATP6V0A1) or (ATP6V1D and ATP6V1F and ATP6V1E2 and ATP6V1C2 and ATP6V0D2 and ATP6V1H and ATP6V1A and ATP6V1B2 and ATP6V0C and ATP6V0B and ATP6V1G2 and ATP6V0E1 and ATP6V0A4) or (ATP6V1D and ATP6V1F and ATP6V1E2 and ATP6V1C2 and ATP6V0D2 and ATP6V1H and ATP6V1A and ATP6V1B2 and ATP6V0C and ATP6V0B and ATP6V0E1 and ATP6V1G1 and ATP6V0A1) or (ATP6V1D and ATP6V1F and ATP6V1E2 and ATP6V1C2 and ATP6V0D2 and ATP6V1H and ATP6V1A and ATP6V1B2 and ATP6V0C and ATP6V0B and ATP6V0E1 and ATP6V1G1 and ATP6V0A4) or (ATP6V1D and ATP6V1F and ATP6V1E2 and ATP6V1G3 and ATP6V0D2 and ATP6V1H and ATP6V0A2 and ATP6V1A and ATP6V1B1 and ATP6V0C and ATP6V1C1 and ATP6V0B and ATP6V0E1) or (ATP6V1D and ATP6V1F and ATP6V1E2 and ATP6V1G3 and ATP6V0D2 and ATP6V1H and ATP6V0A2 and ATP6V1A and ATP6V1B2 and ATP6V0C and ATP6V1C1 and ATP6V0B and ATP6V0E1) or (ATP6V1D and ATP6V1F and ATP6V1E2 and ATP6V1G3 and ATP6V0D2 and ATP6V1H and ATP6V1A and ATP6V1B1 and ATP6V0C and ATP6V1C1 and ATP6V0B and ATP6V0E1 and ATP6V0A1) or (ATP6V1D and ATP6V1F and ATP6V1E2 and ATP6V1G3 and ATP6V0D2 and ATP6V1H and ATP6V1A and ATP6V1B1 and ATP6V0C and ATP6V1C1 and ATP6V0B and ATP6V0E1 and ATP6V0A4) or (ATP6V1D and ATP6V1F and ATP6V1E2 and ATP6V1G3 and ATP6V0D2 and ATP6V1H and ATP6V1A and ATP6V1B2 and ATP6V0C and ATP6V1C1 and ATP6V0B and ATP6V0E1 and ATP6V0A1) or (ATP6V1D and ATP6V1F and ATP6V1E2 and ATP6V1G3 and ATP6V0D2 and ATP6V1H and ATP6V1A and ATP6V1B2 and ATP6V0C and ATP6V1C1 and ATP6V0B and ATP6V0E1 and ATP6V0A4) or (ATP6V1D and ATP6V1F and ATP6V1E2 and ATP6V0D2 and ATP6V1H and ATP6V0A2 and ATP6V1A and ATP6V1B1 and ATP6V0C and ATP6V1C1 and ATP6V0B and ATP6V1G2 and ATP6V0E1) or (ATP6V1D and ATP6V1F and ATP6V1E2 and ATP6V0D2 and ATP6V1H and ATP6V0A2 and ATP6V1A and ATP6V1B1 and ATP6V0C and ATP6V1C1 and ATP6V0B and ATP6V0E1 and ATP6V1G1) or (ATP6V1D and ATP6V1F and ATP6V1E2 and ATP6V0D2 and ATP6V1H and ATP6V0A2 and ATP6V1A and ATP6V1B2 and ATP6V0C and ATP6V1C1 and ATP6V0B and ATP6V1G2 and ATP6V0E1) or (ATP6V1D and ATP6V1F and ATP6V1E2 and ATP6V0D2 and ATP6V1H and ATP6V0A2 and ATP6V1A and ATP6V1B2 and ATP6V0C and ATP6V1C1 and ATP6V0B and ATP6V0E1 and ATP6V1G1) or (ATP6V1D and ATP6V1F and ATP6V1E2 and ATP6V0D2 and ATP6V1H and ATP6V1A and ATP6V1B1 and ATP6V0C and ATP6V1C1 and ATP6V0B and ATP6V1G2 and ATP6V0E1 and ATP6V0A1) or (ATP6V1D and ATP6V1F and ATP6V1E2 and ATP6V0D2 and ATP6V1H and ATP6V1A and ATP6V1B1 and ATP6V0C and ATP6V1C1 and ATP6V0B and ATP6V1G2 and ATP6V0E1 and ATP6V0A4) or (ATP6V1D and ATP6V1F and ATP6V1E2 and ATP6V0D2 and ATP6V1H and ATP6V1A and ATP6V1B1 and ATP6V0C and ATP6V1C1 and ATP6V0B and ATP6V0E1 and ATP6V1G1 and ATP6V0A1) or (ATP6V1D and ATP6V1F and ATP6V1E2 and ATP6V0D2 and ATP6V1H and ATP6V1A and ATP6V1B1 and ATP6V0C and ATP6V1C1 and ATP6V0B and ATP6V0E1 and ATP6V1G1 and ATP6V0A4) or (ATP6V1D and ATP6V1F and ATP6V1E2 and ATP6V0D2 and ATP6V1H and ATP6V1A and ATP6V1B2 and ATP6V0C and ATP6V1C1 and ATP6V0B and ATP6V1G2 and ATP6V0E1 and ATP6V0A1) or (ATP6V1D and ATP6V1F and ATP6V1E2 and ATP6V0D2 and ATP6V1H and ATP6V1A and ATP6V1B2 and ATP6V0C and ATP6V1C1 and ATP6V0B and ATP6V1G2 and ATP6V0E1 and ATP6V0A4) or (ATP6V1D and ATP6V1F and ATP6V1E2 and ATP6V0D2 and ATP6V1H and ATP6V1A and ATP6V1B2 and ATP6V0C and ATP6V1C1 and ATP6V0B and ATP6V0E1 and ATP6V1G1 and ATP6V0A1) or (ATP6V1D and ATP6V1F and ATP6V1E2 and ATP6V0D2 and ATP6V1H and ATP6V1A and ATP6V1B2 and ATP6V0C and ATP6V1C1 and ATP6V0B and ATP6V0E1 and ATP6V1G1 and ATP6V0A4) or (ATP6V1D and ATP6V1F and ATP6V1C2 and ATP6V1G3 and ATP6V0D2 and ATP6V1H and ATP6V0A2 and ATP6V1A and ATP6V1B1 and ATP6V0C and ATP6V1E1 and ATP6V0B and ATP6V0E1) or (ATP6V1D and ATP6V1F and ATP6V1C2 and ATP6V1G3 and ATP6V0D2 and ATP6V1H and ATP6V0A2 and ATP6V1A and ATP6V1B2 and ATP6V0C and ATP6V1E1 and ATP6V0B and ATP6V0E1) or (ATP6V1D and ATP6V1F and ATP6V1C2 and ATP6V1G3 and ATP6V0D2 and ATP6V1H and ATP6V1A and ATP6V1B1 and ATP6V0C and ATP6V1E1 and ATP6V0B and ATP6V0E1 and ATP6V0A1) or (ATP6V1D and ATP6V1F and ATP6V1C2 and ATP6V1G3 and ATP6V0D2 and ATP6V1H and ATP6V1A and ATP6V1B1 and ATP6V0C and ATP6V1E1 and ATP6V0B and ATP6V0E1 and ATP6V0A4) or (ATP6V1D and ATP6V1F and ATP6V1C2 and ATP6V1G3 and ATP6V0D2 and ATP6V1H and ATP6V1A and ATP6V1B2 and ATP6V0C and ATP6V1E1 and ATP6V0B and ATP6V0E1 and ATP6V0A1) or (ATP6V1D and ATP6V1F and ATP6V1C2 and ATP6V1G3 and ATP6V0D2 and ATP6V1H and ATP6V1A and ATP6V1B2 and ATP6V0C and ATP6V1E1 and ATP6V0B and ATP6V0E1 and ATP6V0A4) or (ATP6V1D and ATP6V1F and ATP6V1C2 and ATP6V0D2 and ATP6V1H and ATP6V0A2 and ATP6V1A and ATP6V1B1 and ATP6V0C and ATP6V1E1 and ATP6V0B and ATP6V1G2 and ATP6V0E1) or (ATP6V1D and ATP6V1F and ATP6V1C2 and ATP6V0D2 and ATP6V1H and ATP6V0A2 and ATP6V1A and ATP6V1B1 and ATP6V0C and ATP6V1E1 and ATP6V0B and ATP6V0E1 and ATP6V1G1) or (ATP6V1D and ATP6V1F and ATP6V1C2 and ATP6V0D2 and ATP6V1H and ATP6V0A2 and ATP6V1A and ATP6V1B2 and ATP6V0C and ATP6V1E1 and ATP6V0B and ATP6V1G2 and ATP6V0E1) or (ATP6V1D and ATP6V1F and ATP6V1C2 and ATP6V0D2 and ATP6V1H and ATP6V0A2 and ATP6V1A and ATP6V1B2 and ATP6V0C and ATP6V1E1 and ATP6V0B and ATP6V0E1 and ATP6V1G1) or (ATP6V1D and ATP6V1F and ATP6V1C2 and ATP6V0D2 and ATP6V1H and ATP6V1A and ATP6V1B1 and ATP6V0C and ATP6V1E1 and ATP6V0B and ATP6V1G2 and ATP6V0E1 and ATP6V0A1) or (ATP6V1D and ATP6V1F and ATP6V1C2 and ATP6V0D2 and ATP6V1H and ATP6V1A and ATP6V1B1 and ATP6V0C and ATP6V1E1 and ATP6V0B and ATP6V1G2 and ATP6V0E1 and ATP6V0A4) or (ATP6V1D and ATP6V1F and ATP6V1C2 and ATP6V0D2 and ATP6V1H and ATP6V1A and ATP6V1B1 and ATP6V0C and ATP6V1E1 and ATP6V0B and ATP6V0E1 and ATP6V1G1 and ATP6V0A1) or (ATP6V1D and ATP6V1F and ATP6V1C2 and ATP6V0D2 and ATP6V1H and ATP6V1A and ATP6V1B1 and ATP6V0C and ATP6V1E1 and ATP6V0B and ATP6V0E1 and ATP6V1G1 and ATP6V0A4) or (ATP6V1D and ATP6V1F and ATP6V1C2 and ATP6V0D2 and ATP6V1H and ATP6V1A and ATP6V1B2 and ATP6V0C and ATP6V1E1 and ATP6V0B and ATP6V1G2 and ATP6V0E1 and ATP6V0A1) or (ATP6V1D and ATP6V1F and ATP6V1C2 and ATP6V0D2 and ATP6V1H and ATP6V1A and ATP6V1B2 and ATP6V0C and ATP6V1E1 and ATP6V0B and ATP6V1G2 and ATP6V0E1 and ATP6V0A4) or (ATP6V1D and ATP6V1F and ATP6V1C2 and ATP6V0D2 and ATP6V1H and ATP6V1A and ATP6V1B2 and ATP6V0C and ATP6V1E1 and ATP6V0B and ATP6V0E1 and ATP6V1G1 and ATP6V0A1) or (ATP6V1D and ATP6V1F and ATP6V1C2 and ATP6V0D2 and ATP6V1H and ATP6V1A and ATP6V1B2 and ATP6V0C and ATP6V1E1 and ATP6V0B and ATP6V0E1 and ATP6V1G1 and ATP6V0A4) or (ATP6V1D and ATP6V1F and ATP6V1G3 and ATP6V0D2 and ATP6V1H and ATP6V0A2 and ATP6V1A and ATP6V1B1 and ATP6V0C and ATP6V1C1 and ATP6V1E1 and ATP6V0B and ATP6V0E1) or (ATP6V1D and ATP6V1F and ATP6V1G3 and ATP6V0D2 and ATP6V1H and ATP6V0A2 and ATP6V1A and ATP6V1B2 and ATP6V0C and ATP6V1C1 and ATP6V1E1 and ATP6V0B and ATP6V0E1) or (ATP6V1D and ATP6V1F and ATP6V1G3 and ATP6V0D2 and ATP6V1H and ATP6V1A and ATP6V1B1 and ATP6V0C and ATP6V1C1 and ATP6V1E1 and ATP6V0B and ATP6V0E1 and ATP6V0A1) or (ATP6V1D and ATP6V1F and ATP6V1G3 and ATP6V0D2 and ATP6V1H and ATP6V1A and ATP6V1B1 and ATP6V0C and ATP6V1C1 and ATP6V1E1 and ATP6V0B and ATP6V0E1 and ATP6V0A4) or (ATP6V1D and ATP6V1F and ATP6V1G3 and ATP6V0D2 and ATP6V1H and ATP6V1A and ATP6V1B2 and ATP6V0C and ATP6V1C1 and ATP6V1E1 and ATP6V0B and ATP6V0E1 and ATP6V0A1) or (ATP6V1D and ATP6V1F and ATP6V1G3 and ATP6V0D2 and ATP6V1H and ATP6V1A and ATP6V1B2 and ATP6V0C and ATP6V1C1 and ATP6V1E1 and ATP6V0B and ATP6V0E1 and ATP6V0A4) or (ATP6V1D and ATP6V1F and ATP6V0D2 and ATP6V1H and ATP6V0A2 and ATP6V1A and ATP6V1B1 and ATP6V0C and ATP6V1C1 and ATP6V1E1 and ATP6V0B and ATP6V1G2 and ATP6V0E1) or (ATP6V1D and ATP6V1F and ATP6V0D2 and ATP6V1H and ATP6V0A2 and ATP6V1A and ATP6V1B1 and ATP6V0C and ATP6V1C1 and ATP6V1E1 and ATP6V0B and ATP6V0E1 and ATP6V1G1) or (ATP6V1D and ATP6V1F and ATP6V0D2 and ATP6V1H and ATP6V0A2 and ATP6V1A and

(continued) ATP6V1B2 and ATP6V0C and ATP6V1C1 and ATP6V1E1 and ATP6V0B and ATP6V1G2 and ATP6V0E1) or (ATP6V1D and ATP6V1F and ATP6V0D2 and ATP6V1H and ATP6V0A2 and ATP6V1A and ATP6V1B2 and ATP6V0C and ATP6V1C1 and ATP6V1E1 and ATP6V0B and ATP6V0E1 and ATP6V1G1) or (ATP6V1D and ATP6V1F and ATP6V0D2 and ATP6V1H and ATP6V1A and ATP6V1B1 and ATP6V0C and ATP6V1C1 and ATP6V1E1 and ATP6V0B and ATP6V1G2 and ATP6V0E1 and ATP6V0A1) or (ATP6V1D and ATP6V1F and ATP6V0D2 and ATP6V1H and ATP6V1A and ATP6V1B1 and ATP6V0C and ATP6V1C1 and ATP6V1E1 and ATP6V0B and ATP6V1G2 and ATP6V0E1 and ATP6V0A4) or (ATP6V1D and ATP6V1F and ATP6V0D2 and ATP6V1H and ATP6V1A and ATP6V1B1 and ATP6V0C and ATP6V1C1 and ATP6V1E1 and ATP6V0B and ATP6V0E1 and ATP6V1G1 and ATP6V0A1) or (ATP6V1D and ATP6V1F and ATP6V0D2 and ATP6V1H and ATP6V1A and ATP6V1B1 and ATP6V0C and ATP6V1C1 and ATP6V1E1 and ATP6V0B and ATP6V0E1 and ATP6V1G1 and ATP6V0A4) or (ATP6V1D and ATP6V1F and ATP6V0D2 and ATP6V1H and ATP6V1A and ATP6V1B2 and ATP6V0C and ATP6V1C1 and ATP6V1E1 and ATP6V0B and ATP6V1G2 and ATP6V0E1 and ATP6V0A1) or (ATP6V1D and ATP6V1F and ATP6V0D2 and ATP6V1H and ATP6V1A and ATP6V1B2 and ATP6V0C and ATP6V1C1 and ATP6V1E1 and ATP6V0B and ATP6V1G2 and ATP6V0E1 and ATP6V0A4) or (ATP6V1D and ATP6V1F and ATP6V0D2 and ATP6V1H and ATP6V1A and ATP6V1B2 and ATP6V0C and ATP6V1C1 and ATP6V1E1 and ATP6V0B and ATP6V0E1 and ATP6V1G1 and ATP6V0A1) or (ATP6V1D and ATP6V1F and ATP6V0D2 and ATP6V1H and ATP6V1A and ATP6V1B2 and ATP6V0C and ATP6V1C1 and ATP6V1E1 and ATP6V0B and ATP6V0E1 and ATP6V1G1 and ATP6V0A4)
   Evidence: PMID 10224039, 12628346

21. choline phosphate intracellular transport
   choline phosphate(1-) [cytoplasm] <=> choline phosphate(1-) [lysosome]
   Note: unknown mechanism for transport - no strong evidence to indicate further lysosomal or golgi metabolism NJ

22. CoA transport in lysosome via diffusion
   coenzyme A(4-) [cytoplasm] <=> coenzyme A(4-) [lysosome]
   Evidence: PMID 6313022

23. chondroitin sulfate A transport, extracellular to lysosome
   chondroitin sulfate A (GalNAc4S-GlcA) proteoglycan [extracellular space] => chondroitin sulfate A (GalNAc4S-GlcA) proteoglycan [lysosome]

24. chondroitin sulfate B transport, extracellular to lysosome
   chondroitin sulfate B / dermatan sulfate (IdoA2S-GalNAc4S) proteoglycan [extracellular space] => chondroitin sulfate B / dermatan sulfate (IdoA2S-GalNAc4S) proteoglycan [lysosome]

25. chondroitin sulfate C transport, extracellular to lysosome
   chondroitin sulfate C (GalNAc6S-GlcA) proteoglycan [extracellular space] => chondroitin sulfate C (GalNAc6S-GlcA) proteoglycan [lysosome]

26. chondroitin sulfate D transport, extracellular to lysosome
   chondroitin sulfate D (GlcNAc6S-GlcA2S) proteoglycan [extracellular space] => chondroitin sulfate D (GlcNAc6S-GlcA2S) proteoglycan [lysosome]

27. chondroitin sulfate E transport, extracellular to lysosome
   chondroitin sulfate E (GalNAc4,6diS-GlcA) proteoglycan [extracellular space] => chondroitin sulfate E (GalNAc4,6diS-GlcA) proteoglycan [lysosome]

28. Cytidine facilated transport from lysosome
   cytidine [lysosome] <=> cytidine [cytoplasm]
   Genes: SLC29A3
   Evidence: PMID 12838422, 15701636, 2925670

29. D-alanine transport via proton symport (lysosome)
   H+ [lysosome] + D-alanine [lysosome] <=> H+ [cytoplasm] + D-alanine [cytoplasm]
   Genes: SLC36A1
   Evidence: PMID 11390972, 11959859

30. dihydrofolate reversible lysosomal transport
   dihydrofolate(2-) [cytoplasm] <=> dihydrofolate(2-) [lysosome]
   Evidence: PMID 11375437

31. digalside hs intracellular transport
   Digalactosylceramide [cytoplasm] <=> Digalactosylceramide [lysosome]
   Note: unknown mechanism for transport - however must get to other intracellular compartments (e.g. lysosome for degradation) NJ

32. dephospho-CoA transport from lysosome via diffusion
   3'-dephospho-CoA(2-) [lysosome] <=> 3'-dephospho-CoA(2-) [cytoplasm]
   Evidence: PMID 6313022

33. formaldehyde transport via diffusion (lysosomall)
   formaldehyde [lysosome] <=> formaldehyde [cytoplasm]

34. L-fucose efflux from lysosome
   L-fucose [lysosome] => L-fucose [cytoplasm]
   Evidence: PMID 1751541, 8993166

35. galgluside hs intracellular transport
   beta-D-galactosyl-(1->4)-beta-D-glucosyl-(1<->1)-N-acylsphingosine [cytoplasm] <=> beta-D-galactosyl-(1->4)-beta-D-glucosyl-(1<->1)-N-acylsphingosine [lysosome]
   Note: unknown mechanism for transport - however must get to other intracellular compartments (e.g. lysosome for degradation) NJ

36. galactocerebroside intracellular transport
   N-acyl-beta-D-galactosylsphingosine [cytoplasm] <=> N-acyl-beta-D-galactosylsphingosine [lysosome]
   Note: unknown mechanism for transport - not known if it is energy dependent or not, recycling and IC transport is important to get it to other areas of the cell NJ

37. galactose efflux from lysosome
   D-galactose [lysosome] => D-galactose [cytoplasm]
   Evidence: PMID 1751541, 8993166

38. globoside intracellular transport
   N-acetyl-beta-D-galactosaminyl-(1->3)-alpha-D-galactosyl-(1->4)-beta-D-galactosyl-(1->4)-beta-D-glucosylceramide [cytoplasm] <=> N-acetyl-beta-D-galactosaminyl-(1->3)-alpha-D-galactosyl-(1->4)-beta-D-galactosyl-(1->4)-beta-D-glucosylceramide [lysosome]
   Note: unknown mechanism for transport - not known if it is energy dependent or not, recycling and IC transport is important to get it to other areas of the cell (e.g. plasma membrane) NJ

39. glucose efflux from lysosome
   D-glucopyranose [lysosome] => D-glucopyranose [cytoplasm]
   Evidence: PMID 1751541, 8993166

40. glucuronate transport into lysososme
   H+ [cytoplasm] + D-glucuronate [cytoplasm] <=> H+ [lysosome] + D-glucuronate [lysosome]
   Genes: SLC17A5
   Evidence: PMID 2768261, 10581036, 2768266
   Note: H symport into lysososome. See PMID: 2768261 and PMID: 10581036 ( for human evidence). Sialic acid storage disorders (due to transporter mutations) require import and export e.g. PMID: 2768266 NJ renamed from GLCURlt to GLCURtly - NCD

41. Glutamate transport, lysosomal
   L-glutamate(1-) [lysosome] => L-glutamate(1-) [cytoplasm]

42. glycine reversible transport via proton symport (lysosome)
   H+ [lysosome] + glycine [lysosome] <=> H+ [cytoplasm] + glycine [cytoplasm]
   Genes: SLC36A1
   Evidence: PMID 11390972, 11959859

43. guanosine facilated transport from lysosome
   guanosine [lysosome] <=> guanosine [cytoplasm]
   Genes: SLC29A3
   Evidence: PMID 12838422, 15701636, 2925670

44. hydrogen peroxide lysosomal transport via diffusion
   hydrogen peroxide [cytoplasm] <=> hydrogen peroxide [lysosome]
   Evidence: PMID 2989289

45. H2O transport, lysosomal
   H2O [cytoplasm] <=> H2O [lysosome]

46. hyaluronan transport, extracellular to lysosome, EC 3.2.1.35
   hyaluronic acid [extracellular space] => hyaluronic acid [lysosome]

47. heparan sulfate transport, extracellular to lysosome
   heparan sulfate proteoglycan [extracellular space] => heparan sulfate proteoglycan [lysosome]

48. hypoxanthine facilated transport from lysosome
   hypoxanthine [lysosome] <=> hypoxanthine [cytoplasm]
   Genes: SLC29A3
   Evidence: PMID 12838422, 15701636, 2925670

49. iduronate transport into lysososme
   H+ [cytoplasm] + aldehydo-L-iduronate [cytoplasm] <=> H+ [lysosome] + aldehydo-L-iduronate [lysosome]
   Genes: SLC17A5
   Evidence: PMID 2768261, 10581036, 2768266, 9852127
   Note: H symport into lysososome. See PMID: 2768261 and PMID: 10581036 (for human evidence). Sialic acid storage disorders (due to transporter mutations) require import and export e.g. PMID: 2768266 NJ renamed from GLCURlt to GLCURtly - NCD added IdoA reaction - NCD

50. inosine facilated transport from lysosome
   inosine [lysosome] <=> inosine [cytoplasm]
   Genes: SLC29A3
   Evidence: PMID 12838422, 15701636, 2925670

51. keratan sulfate II (core 2) transport, extracellular to lysosome
   keratan sulfate II (core 2-linked) [extracellular space] => keratan sulfate II (core 2-linked) [lysosome]

52. keratan sulfate II (core 4) transport, extracellular to lysosome
   keratan sulfate II (core 4-linked) [extracellular space] => keratan sulfate II (core 4-linked) [lysosome]

53. keratan sulfate I transport, extracellular to lysosome
   keratan sulfate I [extracellular space] => keratan sulfate I [lysosome]

54. lactose transport from cytosol to lysosome (via autophagocytosis)
   lactose [cytoplasm] => lactose [lysosome]
   Evidence: PMID 3126737

55. mannose efflux from lysosome
   D-mannose [lysosome] => D-mannose [cytoplasm]
   Evidence: PMID 1751541, 8993166

56. Methanol transporter, lysosome
   methanol [cytoplasm] <=> methanol [lysosome]
   Note: diffusion NCD

57. n2m2nmasn transport, extracellular to lysosome
   N-Acetyl-beta-D-glucosaminyl-1,2-alpha-D-mannosyl-1,3-(N-acetyl-beta-D-glucosaminyl-1,2-alpha-D-mannosyl-1,6)-(N-acetyl-beta-D-glucosaminyl-1,4)-beta-D-mannosyl-1,4-N-acetyl-beta-D-glucosaminyl-R [extracellular space] => N-Acetyl-beta-D-glucosaminyl-1,2-alpha-D-mannosyl-1,3-(N-acetyl-beta-D-glucosaminyl-1,2-alpha-D-mannosyl-1,6)-(N-acetyl-beta-D-glucosaminyl-1,4)-beta-D-mannosyl-1,4-N-acetyl-beta-D-glucosaminyl-R [lysosome]

58. D-proline reversible transport via proton symport (lysosome)
   H+ [lysosome] + D-proline [lysosome] <=> H+ [cytoplasm] + D-proline [cytoplasm]
   Genes: SLC36A1
   Evidence: PMID 11390972, 11959859
   Note: NCD SAB D form, lyso

59. L-proline reversible transport via proton symport (lysosome)
   H+ [lysosome] + L-proline [lysosome] <=> H+ [cytoplasm] + L-proline [cytoplasm]
   Genes: SLC36A1
   Evidence: PMID 11390972, 11959859

60. fatty acid intracellular transport
   fatty acid anion [cytoplasm] <=> fatty acid anion [lysosome]
   Note: unknown mechanism for transport - carnitine transporters not found, unknown mechanism intracellularly, however there must be a mechanism for FA transport NJ

61. s2l2fn2m2masn transport, extracellular to lysosome
   PA6 [extracellular space] => PA6 [lysosome]

62. s2l2n2m2masn transport, extracellular to lysosome
   de-Fuc form of PA6 [extracellular space] => de-Fuc form of PA6 [lysosome]

63. sgalside hs intracellular transport
   sulfatide galactocerebroside [cytoplasm] <=> sulfatide galactocerebroside [lysosome]
   Note: unknown mechanism for transport - however must get to other intracellular compartments (e.g. lysosome for degradation) NJ

64. Sulfate transport (lysosome)
   sulfate [lysosome] <=> sulfate [cytoplasm]
   Evidence: PMID 10535998, 15607730

65. sphingosine intracellular transport
   sphingosine(1+) [cytoplasm] <=> sphingosine(1+) [lysosome]
   Note: unknown mechanism, however sphingosine manages to get in different compartments of cells. NOT presumed to be flip-flop. NJ

66. sphingomyelin intracellular transport
   sphingomyelin d18:1(1+) [cytoplasm] <=> sphingomyelin d18:1(1+) [lysosome]
   Evidence: PMID 15907394
   Note: unknown mechanism for transport - however must get to other intracellular compartments (e.g. lysosome for degradation) NJ

67. 5,6,7,8-Tetrahydrofolate transport, diffusion, lysosomal
   (6S)-5,6,7,8-tetrahydrofolate(2-) [cytoplasm] <=> (6S)-5,6,7,8-tetrahydrofolate(2-) [lysosome]
   Evidence: PMID 11375437

68. thymidine facilated transport from lysosome
   thymidine [lysosome] <=> thymidine [cytoplasm]
   Genes: SLC29A3
   Evidence: PMID 12838422, 15701636, 2925670

69. udpacgal intracellular transport
   UDP-N-acetyl-D-galactosamine(2-) [cytoplasm] <=> UDP-N-acetyl-D-galactosamine(2-) [lysosome]
   Note: unknown mechanism for transport - there are UDPACGAL-translocators for ER and Golgi, however no info on lysosomal - poor support for this NJ

70. udp intracellular transport
   UDP(3-) [cytoplasm] <=> UDP(3-) [lysosome]
   Note: unknown mechanism for transport - not known if it is energy dependent or not, recycling and IC transport is important to get it to other areas of the cell (e.g. plasma membrane) - translocators have been found for ER and Golgi - none found for lysosome yet so non-mechanistic transporter added - in future this will need to be revised _when_ a translocator is found NJ

71. uridine facilated transport from lysosome
   uridine [lysosome] <=> uridine [cytoplasm]
   Genes: SLC29A3
   Evidence: PMID 12838422, 15701636, 2925670

72. Xylose efflux from lysosome
   aldehydo-D-xylose [lysosome] => aldehydo-D-xylose [cytoplasm]
   Evidence: PMID 1751541, 8993166

73. Vesicular transport
   L-isoleucine [lysosome] => L-isoleucine [cytoplasm]
   Evidence: PMID 11004451, 11078698, 11311135, 11742806, 16785209, 911815

74. Vesicular transport
   L-threonine [lysosome] => L-threonine [cytoplasm]
   Evidence: PMID 911815

75. Transport reaction
   arachidonate [lysosome] <=> arachidonate [cytoplasm]
   Evidence: PMID 11023036, 12739169, 12856180, 12883891, 1554704, 18021224, 4553030, 793184, 8725559, 8781017

76. Transport reaction
   palmitate [lysosome] <=> palmitate [cytoplasm]
   Evidence: PMID 11023036, 12739169, 12856180, 12883891, 1554704, 18021224, 4553030, 793184, 8725559, 8781017

77. solute carrier family 27 (fatty acid transporter), member 5  TCDB:4.C.1.1.5 TCDB:4.C.1.1.8
   stearate [lysosome] <=> stearate [cytoplasm]
   Genes: SLC27A5
   Evidence: PMID 11023036, 12739169, 12856180, 12883891, 1554704, 18021224, 4553030, 793184, 8725559, 8781017

78. Vesicular transport
   linoleate [lysosome] => linoleate [endoplasmic reticulum]
   Evidence: PMID 11023036, 12739169, 12856180, 12883891, 1554704, 18021224, 4553030, 793184, 8725559, 8781017

79. Vesicular transport
   linoleate [lysosome] <=> linoleate [cytoplasm]
   Evidence: PMID 11023036, 12739169, 12856180, 12883891, 1554704, 18021224, 4553030, 793184, 8725559, 8781017

80. Vesicular transport
   cholesterol [lysosome] => cholesterol [cytoplasm]
   Evidence: PMID 10772724, 12856181

81. Major Facilitator(MFS) TCDB:2.A.18.6.7
   L-argininium(1+) [lysosome] => L-argininium(1+) [cytoplasm]
   Genes: SLC38A4
   Evidence: PMID 10049700, 10072483, 10391915, 10574970, 11004451, 11311135, 11389679, 11557028, 11564694, 11742812, 11827462, 12117417, 12824232, 12883891, 14574404, 14770310, 15465786, 16082501, 16288981, 17466261, 1904693, 4424190, 6432599, 7690540, 7718542, 9751058, 9759917, 9868191

82. Vesicular transport
   L-asparagine [lysosome] => L-asparagine [cytoplasm]
   Evidence: PMID 11452978

83. Vesicular transport
   L-aspartate(1-) [lysosome] => L-aspartate(1-) [cytoplasm]
   Evidence: PMID 11452978

84. Vesicular transport
   L-cysteine [lysosome] => L-cysteine [cytoplasm]
   Evidence: PMID 911815

85. Postulated transport reaction
   L-glutamine [lysosome] => L-glutamine [cytoplasm]
   Evidence: PMID 11311135, 11742806, 15280038, 16785209, 9829974

86. Vesicular transport
   L-histidine [lysosome] => L-histidine [cytoplasm]
   Evidence: PMID 10049700, 10072483, 10391915, 10574970, 11004451, 11311135, 11389679, 11557028, 11564694, 11742812, 11827462, 12117417, 12824232, 12883891, 14574404, 14770310, 15465786, 16082501, 16288981, 17466261, 1904693, 4424190, 6432599, 7690540, 7718542, 9751058, 9759917, 9868191

87. Vesicular transport
   L-leucine [lysosome] => L-leucine [cytoplasm]
   Evidence: PMID 12930836, 16288981, 911815

88. Transport reaction
   L-lysinium(1+) [lysosome] => L-lysinium(1+) [cytoplasm]
   Evidence: PMID 10049700, 10072483, 10391915, 10574970, 11004451, 11311135, 11389679, 11557028, 11564694, 11742812, 11827462, 12117417, 12824232, 12883891, 14574404, 14770310, 15465786, 16082501, 16288981, 17466261, 1904693, 4424190, 6432599, 7690540, 7718542, 9751058, 9759917, 9868191

89. Transport reaction
   L-methionine [lysosome] => L-methionine [cytoplasm]
   Evidence: PMID 10049700, 10574970, 11389679, 11557028, 11564694, 12824232, 12930836, 14574404, 16288981, 911815

90. Vesicular transport
   L-phenylalanine [lysosome] => L-phenylalanine [cytoplasm]
   Evidence: PMID 10049700, 10574970, 11389679, 11557028, 11564694, 12824232, 14574404

91. Postulated transport reaction
   L-serine [lysosome] => L-serine [cytoplasm]
   Evidence: PMID 11004451, 911815

92. Vesicular transport
   L-tryptophan [lysosome] => L-tryptophan [cytoplasm]
   Evidence: PMID 11004451, 911815

93. Vesicular transport
   L-tyrosine [lysosome] => L-tyrosine [cytoplasm]
   Evidence: PMID 10049700, 10574970, 11389679, 11557028, 11564694, 12824232, 12930836, 14574404, 16288981, 911815

94. Vesicular transport, EC 1.1.1.170
   L-valine [lysosome] => L-valine [cytoplasm]
   Evidence: PMID 10369263, 11969204, 12837764, 14506130, 7946524

95. Facilitated diffusion
   phosphate [lysosome] => phosphate [cytoplasm]
   Evidence: PMID 8691743

96. Vesicular transport
   gamma-linolenate [cytoplasm] => gamma-linolenate [lysosome]
   Evidence: PMID 11023036, 12739169, 12856180, 12883891, 1554704, 18021224, 4553030, 793184, 8725559, 8781017

97. Vesicular transport
   gamma-linolenate [lysosome] => gamma-linolenate [endoplasmic reticulum]
   Evidence: PMID 11023036, 12739169, 12856180, 12883891, 1554704, 18021224, 4553030, 793184, 8725559, 8781017

Subsystem: Transport, lysosomal